EC 2.6.1.42: branched-chain-amino-acid transaminase (BRENDA) (part 1 of 12)
Reaction: L-leucine + 2-oxoglutarate = 4-methyl-2-oxopentanoate + L-glutamate
Class: Transferases > Transferring nitrogenous groups > Transaminases
Synonyms: AGT, alpha-KGA, At1g50110, At5g17310, Bat1, BCAA aminotransferase, BCAA-AT, BCAATase, BcaT, BCAT-1, BCAT1, Bcat2, BCAT4, Bcat6, BCAT7, BCATc, BCATm, branched chain amino acid: 2-oxoglutarate aminotransferase EC 2.6.1, branched chain aminotransferase, branched chain aminotransferase IlvE, branched chain aminotransferase, cytosolic isoform, branched chain aminotransferase, mitochondrial isoform, branched-chain amino acid aminotransferase, branched-chain amino acid aminotransferase 1, branched-chain amino acid aminotransferase 2, branched-chain amino acid aminotransferase 3, branched-chain amino acid aminotransferase 4, branched-chain amino acid aminotransferase 5, branched-chain amino acid aminotransferase 6, branched-chain amino acid transaminase, branched-chain amino acid-glutamate transaminase, branched-chain amino-acid aminotransferase, branched-chain amino-acid transaminase, branched-chain aminotransferase, branched-chain aminotransferase 7, branched-chain aminotransferase4, eBCAT, EC 2.6.1.6, glutamate-branched-chain amino acid transaminase, hBCATm, IlvE, IlvE aminotransferase, L-branched chain amino acid aminotransferase, L-leucine-alpha-ketoglutarate transaminase, leucine aminotransferase, leucine transaminase, SlBCAT1, SlBCAT2, SlBCAT3, SlBCAT4, SlBCAT5, SlBCAT6, SpBCAT1, TA-B, transaminase B, TUZN1299
BRENDA pathways: (S)-reticuline biosynthesis; C4 and CAM-carbon fixation; alanine metabolism; arginine metabolism; aspartate and asparagine metabolism; glutamate and glutamine metabolism; glycine metabolism; isoleucine metabolism; leucine metabolism; methionine metabolism; phenylalanine metabolism; tryptophan metabolism; tyrosine metabolism; valine metabolism
KEGG pathways: Alanine, aspartate and glutamate metabolism; Biosynthesis of secondary metabolites; Carbon fixation in photosynthetic organisms; Cysteine and methionine metabolism; Glucosinolate biosynthesis; Glycine, serine and threonine metabolism; Glyoxylate and dicarboxylate metabolism; Isoquinoline alkaloid biosynthesis; Microbial metabolism in diverse environments; Novobiocin biosynthesis; Pantothenate and CoA biosynthesis; Phenylalanine metabolism; Phenylalanine, tyrosine and tryptophan biosynthesis; Tropane, piperidine and pyridine alkaloid biosynthesis; Tryptophan metabolism; Tyrosine metabolism; Ubiquinone and other terpenoid-quinone biosynthesis; Valine, leucine and isoleucine biosynthesis; Valine, leucine and isoleucine degradation
MetaCyc pathways: (S)-reticuline biosynthesis I; 3-(4-hydroxyphenyl)pyruvate biosynthesis; 3-methylarginine biosynthesis; 4-hydroxybenzoate biosynthesis I (eukaryotes); C4 photosynthetic carbon assimilation cycle, NAD-ME type; C4 photosynthetic carbon assimilation cycle, PEPCK type; L-alanine biosynthesis I; L-alanine biosynthesis II; L-alanine degradation II (to D-lactate); L-alanine degradation III; L-alanine degradation V (oxidative Stickland reaction); L-alanine degradation VI (reductive Stickland reaction); L-arginine degradation XI; L-asparagine degradation III (mammalian); L-aspartate biosynthesis; L-aspartate degradation I; L-glutamate degradation II; L-isoleucine biosynthesis I (from threonine); L-isoleucine biosynthesis II; L-isoleucine biosynthesis III; L-isoleucine biosynthesis IV; L-isoleucine biosynthesis V; L-isoleucine degradation I; L-isoleucine degradation II; L-isoleucine degradation III (oxidative Stickland reaction); L-leucine biosynthesis; L-leucine degradation I; L-leucine degradation III; L-leucine degradation IV (reductive Stickland reaction); L-leucine degradation V (oxidative Stickland reaction); L-lysine degradation II (L-pipecolate pathway); L-methionine degradation III; L-phenylalanine biosynthesis I; L-phenylalanine degradation II (anaerobic); L-phenylalanine degradation III; L-phenylalanine degradation IV (mammalian, via side chain); L-phenylalanine degradation VI (reductive Stickland reaction); L-tryptophan degradation IV (via indole-3-lactate); L-tryptophan degradation VIII (to tryptophol); L-tryptophan degradation XIII (reductive Stickland reaction); L-tyrosine biosynthesis I; L-tyrosine degradation I; L-tyrosine degradation II; L-tyrosine degradation III; L-tyrosine degradation IV (to 4-methylphenol); L-tyrosine degradation V (reductive Stickland reaction); L-valine biosynthesis; L-valine degradation I; L-valine degradation II; L-valine degradation III (oxidative Stickland reaction); N-hydroxy-L-pipecolate biosynthesis; TCA cycle VIII (Chlamydia); anaerobic energy metabolism (invertebrates, cytosol); anteiso-branched-chain fatty acid biosynthesis; atromentin biosynthesis; even iso-branched-chain fatty acid biosynthesis; indole-3-acetate biosynthesis I; indole-3-acetate biosynthesis II; indole-3-acetate biosynthesis VI (bacteria); indolmycin biosynthesis; malate/L-aspartate shuttle pathway; odd iso-branched-chain fatty acid biosynthesis; ophthalmate biosynthesis; photorespiration I; photorespiration II; photorespiration III; rosmarinic acid biosynthesis I

Protein in Homo sapiens: human [Kido 1988, Schadewaldt 1995, Hutson 1998, Conway 2000, Schadewaldt 2000, Yennawar 2001, Cooper 2002, Conway 2003, Cooper 2003]; BCAT2 (O15382) (human; BCAT2 (O15382): human, BCATm DNA sequence) [Lin 2001]; BCAT2 (O15382) (cytosolic and mitochondrial isoforms) [Goto 2005]; BCAT1 (P54687) [Hu 2006, Caballero 2009, Zhang 2017]; BCAT2 (O15382) [Yennawar 2006, Herbert 2020, Anderson 2017, Borthwick 2016]; studied in [Brosnan 2006, Conway 2008, Hutson 2009, Coles 2012, Pereboom 2014, Roncador 2013, Wang 2015]; BCAT2 (O15382), BCAT1 (P54687) [Hull 2012, Conway 2020]
Reaction and mechanism in Homo sapiens: L-leucine + 2-oxoglutarate = 4-methyl-2-oxopentanoate + L-glutamate (transamination functions through a ping pong kinetic mechanism involving two half-reactions, characterised by the interconversion of its PLP and PMP (pyridoxamine) form. In the first half reaction, binding of the BCAA triggers transaldimination releasing the active lysine and an external aldimine is formed between substrate and the PLP cofactor. The lysine residue is the catalytic base in the next step, a 1,3-prototropic shift that converts the external aldimine into a ketamine intermediate. Here, a proton is abstracted from the ?-carbon of the substrate amino acid and subsequent re-protonation of the aldehyde carbon of the coenzyme yields the ketamine. The final step in the first half-reaction is the hydrolysis of the ketamine to give the PMP form of the enzyme and an 2-oxo acid. The second half-reaction is the reversal of the first half-reaction with a different 2-oxo acid. The committed step in the complete oxidation of the BCAA is catalysed by the BCKD generating acyl CoAs) [Conway 2020]; L-leucine + 2-oxoglutarate = 4-methyl-2-oxopentanoate + L-glutamate (transamination functions through a ping pong kinetic mechanism involving two half-reactions, characterised by the interconversion of its PLP and PMP (pyridoxamine) form. In the first half reaction, binding of the BCAA triggers transaldimination releasing the active lysine and an external aldimine is formed between substrate and the PLP cofactor. The lysine residue is the catalytic base in the next step, a 1,3-prototropic shift that converts the external aldimine into a ketamine intermediate. Here, a proton is abstracted from the alpha-carbon of the substrate amino acid and subsequent re-protonation of the aldehyde carbon of the coenzyme yields the ketamine. The final step in the first half-reaction is the hydrolysis of the ketamine to give the PMP form of the enzyme and an 2-oxo acid. The second half-reaction is the reversal of the first half-reaction with a different 2-oxo acid. The committed step in the complete oxidation of the BCAA is catalysed by the BCKD generating acyl CoAs. During transamination, the BCAA substrate binds to the PLP cofactor at the bottom of the active site and donates its nitrogen to PLP-BCATm) [Conway 2020]
Natural substrates and products in Homo sapiens: L-isoleucine + 2-oxoglutarate <=> 3-methyl-2-oxopentanoate + L-glutamate [Kido 1988, Hutson 1998, Conway 2000, Yennawar 2001, Conway 2003, Conway 2020, Zhang 2017]; L-leucine + 2-oxoglutarate -> 4-methyl-2-oxopentanoate + L-glutamate [Schadewaldt 1995, Hutson 1998, Conway 2000, Yennawar 2001, Cooper 2002, Conway 2003]; L-isoleucine + 2-oxoglutarate -> 3-methyl-2-oxopentanoate + L-glutamate [Caballero 2009]; L-leucine + 2-oxoglutarate -> 2-oxoisohexanoate + L-glutamate [Caballero 2009]; L-valine + 2-oxoglutarate -> 3-methyl-2-oxobutanoate + L-glutamate [Caballero 2009]; L-leucine + 2-oxoglutarate <=> 4-methyl-2-oxopentanoate + L-glutamate [Herbert 2020, Conway 2020, Zhang 2017]; L-valine + 2-oxoglutarate <=> 3-methyl-2-oxobutanoate + L-glutamate [Conway 2020, Zhang 2017]
Substrates and products in Homo sapiens: L-leucine + 2-oxoglutarate <=> 4-methyl-2-oxopentanoate + L-glutamate [Kido 1988, Schadewaldt 1995, Hutson 1998, Conway 2000, Schadewaldt 2000, Yennawar 2001, Cooper 2002, Conway 2003, Yennawar 2006]; L-valine + 2-oxoglutarate <=> 3-methyl-2-oxobutanoate + L-glutamate [Kido 1988, Hutson 1998, Conway 2000, Yennawar 2001, Conway 2003, Yennawar 2006]; L-2-aminobutyrate + 2-oxoglutarate <=> 2-oxobutanoate + L-glutamate [Schadewaldt 1995]; L-2-aminobutyrate + 4-methyl-2-oxopentanoate <=> 2-oxobutanoate + L-leucine [Schadewaldt 1995]; L-alanine + 2-oxoglutarate <=> 2-oxopropanoate + L-glutamate [Schadewaldt 1995]; L-alanine + 4-methyl-2-oxopentanoate <=> pyruvate + L-leucine [Schadewaldt 1995]; L-allo-isoleucine + 2-oxobutyrate <=> 3-methyl-2-oxopentanoate + 2-aminobutyrate [Schadewaldt 1995]; L-allo-isoleucine + 2-oxohexanoate <=> 3-methyl-2-oxopentanoate + 2-aminohexanoate [Schadewaldt 1995]; L-allo-isoleucine + 2-oxoisohexanoate <=> 3-methyl-2-oxopentanoate + L-leucine [Schadewaldt 1995]; L-allo-isoleucine + 2-oxoisopentanoate <=> 3-methyl-2-oxopentanoate + L-valine [Schadewaldt 1995]; L-allo-isoleucine + 2-oxooctanoate <=> 3-methyl-2-oxopentanoate + 2-aminooctanoate [Schadewaldt 1995]; L-aspartate + 2-oxoglutarate <=> oxaloacetate + L-glutamate [Schadewaldt 1995]; L-glutamate + 2-oxoglutarate <=> 2-oxoglutarate + L-glutamate [Schadewaldt 1995, Yennawar 2006]; L-glutamate + 4-methyl-2-oxopentanoate <=> 2-oxoglutarate + L-leucine [Schadewaldt 1995]; L-isoleucine + 2-oxo-isopentanoate <=> 2-oxoisohexanoate + L-valine [Schadewaldt 1995]; L-isoleucine + 2-oxobutyrate <=> 2-oxoisohexanoate + 2-aminobutyrate [Schadewaldt 1995]; L-isoleucine + 2-oxohexanoate <=> L-norleucine + 2-oxoisohexanoate [Schadewaldt 1995]; L-isoleucine + 2-oxoisohexanoate <=> 3-methyl-2-oxopentanoate + L-leucine [Schadewaldt 1995]; L-isoleucine + 2-oxooctanoate <=> 2-oxoisohexanoate + 2-aminooctanoate [Schadewaldt 1995]; L-leucine + 2-oxo-butyrate <=> 2-oxoisohexanoate + 2-aminobutyrate [Schadewaldt 1995]; L-leucine + 2-oxohexanoate <=> 2-oxoisohexanoate + 2-aminohexanoate [Schadewaldt 1995]; L-leucine + 2-oxoisohexanoate <=> 2-oxoisohexanoate + L-leucine [Schadewaldt 1995]; L-leucine + 2-oxooctanoate <=> 2-oxoisohexanoate + 2-aminooctanoate [Schadewaldt 1995]; L-leucine + 3-methyl-2-oxobutanoate <=> 4-methyl-2-oxopentanoate + L-valine [Schadewaldt 1995, Schadewaldt 2000]; L-leucine + 3-methyl-2-oxopentanoate <=> 2-oxo-4-methylpentanoate + L-isoleucine [Schadewaldt 1995]
Substrates and products in Homo sapiens: L-leucine + p-hydroxyphenylpyruvate <=> 2-oxoisohexanoate + L-tyrosine [Schadewaldt 1995]; L-leucine + phenylpyruvate <=> 2-oxoisohexanoate + L-phenylalanine [Schadewaldt 1995]; L-leucine + pyruvate <=> 2-oxoisohexanoate + L-alanine (slight activity) [Schadewaldt 1995]; L-norleucine + 4-methyl-2-oxopentanoate <=> 2-oxohexanoate + L-leucine [Schadewaldt 1995]; L-norvaline + 4-methyl-2-oxopentanoate <=> 2-oxopentanoate + L-leucine [Schadewaldt 1995]; L-valine + 2-oxobutyrate <=> 2-oxoisopentanoate + 2-aminobutanoate [Schadewaldt 1995]; L-valine + 2-oxohexanoate <=> 2-oxoisopentanoate + 2-aminohexanoate [Schadewaldt 1995]; L-valine + 2-oxooctanoate <=> 2-oxoisopentanoate + 2-aminooctanoate [Schadewaldt 1995]; L-valine + 4-methyl-2-oxopentanoate <=> 2-oxoisopentanoate + L-leucine [Schadewaldt 1995]; transamination activity with oxaloacetate is too low to be evaluated, DL-aminoadipate, glycine, L-phenylalanine, L-tyrosine and L-methionine are no substrates [Schadewaldt 1995]; L-glutamate + (R)-3-methyl-2-oxopentanoate -> L-isoleucine + 2-oxoglutarate [Schadewaldt 2000]; L-glutamate + (S)-3-methyl-2-oxopentanoate -> L-isoleucine + 2-oxoglutarate [Schadewaldt 2000]; L-leucine + 3-methyl-2-oxopentanoate <=> 4-methyl-2-oxopentanoate + L-isoleucine [Schadewaldt 2000]; L-leucine + 4-methyl-2-oxopentanoate <=> 4-methyl-2-oxopentanoate + L-leucine [Schadewaldt 2000]; L-norvaline + 4-methyl-2-oxopentanoate -> 2-oxopentanoate + L-leucine [Schadewaldt 2000]; novel co-repressor for thyroid hormone nuclear receptors [Lin 2001]; beta-chloro-L-alanine + ? -> 3-chloropyruvate + ? [Cooper 2003]; recombinant human BCATm and BCATc have beta-lyase activity towards 3 toxic L-cysteine S-conjugates, S-(1,1,2,2-tetrafluoroethyl)-L-cysteine, S-(1,2-dichlorovinyl)-L-cysteine and S-(2-chloro-1,1,2-trifluoroethyl)-L-cysteine and toward 3-chloro-L-alanine, BCATm is also active toward benzothiazolyl-L-cysteine, pyruvate formed from beta-lyase substrates [Cooper 2003]; S-(1,1,2,2-tetrafluoroethyl)-L-cysteine + ? -> S-(1,1,2,2-tetrafluoroethyl)-2-oxo-3-thiopropanoate + ? [Cooper 2003]; S-(1,2-dichlorovinyl)-L-cysteine + ? -> S-(1,2-dichlorovinyl)-2-oxo-3-thiopropanoate + ? [Cooper 2003]; S-(2-chloro-1,1,2-trifluoroethyl)-L-cysteine + ? -> S-(2-chloro-1,1,2-trifluoroethyl)-2-oxo-3-thiopropanoate + ? [Cooper 2003]; L-leucine + 2-oxoglutarate -> 4-methyl-2-oxopentanoate + L-glutamate [Hu 2006, Brosnan 2006]; L-isoleucine + 2-oxoglutarate <=> 3-methyl-2-oxopentanoate + L-glutamate [Yennawar 2006]
Substrates and products in Homo sapiens: L-valine + 2-oxoglutarate -> 3-methyl-2-oxobutanoate + L-glutamate [Brosnan 2006, Conway 2008]; L-isoleucine + 2-oxoglutarate -> 3-methyl-2-oxopentanoate + L-glutamate [Conway 2008]; L-leucine + 2-oxoglutarate -> 2-oxoisohexanoate + L-glutamate [Conway 2008]; L-alanine + glyoxylate -> pyruvate + glycine [Roncador 2013]; in addition to this traditional role, BCAT possesses other activities including its role as a cysteine S-conjugate beta-lyase and a thiol disulfide isomerase. Aminotransferase proteins including BCAT have been shown to catalyse beta-lyase reactions with amino acids containing a good leaving group in the beta position. Possible BCAT oxidoreductase activity [Conway 2020]; in addition to this traditional role, BCAT possesses other activities including its role as a cysteine S-conjugate beta-lyase and a thiol disulfide isomerase. Aminotransferase proteins including BCAT have been shown to catalyse beta-lyase reactions with amino acids containing a good leaving group in the beta position. Possible BCAT oxidoreductase activity. BCAT enhances the overall PDI activity and increases the rate of refolding. BCATm may be a chaperone for PDI operating through a thiol disulfide exchange mechanism or independently as an oxidoreductase regulated through the redox environment [Conway 2020]
Cofactors in Homo sapiens: pyridoxal 5'-phosphate [Schadewaldt 1995, Yennawar 2001, Conway 2003, Cooper 2003, Goto 2005, Yennawar 2006, Brosnan 2006, Conway 2008, Hutson 2009, Caballero 2009]; pyridoxal 5'-phosphate (PLP, dependent on, the reaction is accompanied by the interconversion of the cofactor pyridoxal 5'-phosphate (PLP) and pyridoxamine 5'-phosphate. PLP is linked to Lys202 by a Schiff base) [Herbert 2020]; analysis of enzyme bound structures of pyridoxal 5'-phosphate and pyridoxamine phosphate, overview [Conway 2020]; pyridoxal 5'-phosphate (PLP, the PLP cofactor is bound to the active site Lys207 of BCAT by an internal aldimine, with a Schiff base) [Conway 2020]; pyridoxal 5'-phosphate (PLP, the PLP cofactor is located at the bottom of the active site with its re-face toward the protein side, forming a covalent Schiff base with the side chain of the catalytic Lys222) [Conway 2020]; pyridoxal 5'-phosphate (PLP) [Zhang 2017]
Inhibitors (-) in Homo sapiens: hydrazine [Kido 1988]; hydroxylamine [Kido 1988]; KCN [Kido 1988]; not inhibited by isonicotinic acid and semicarbazide [Kido 1988]; p-chloromercuribenzoate (isoenzyme I, complete inhibition, isoenzyme III only partially inhibited) [Kido 1988]; gabapentin (structural analogue of leucine, competitive inhibitor of BCATc, does not inhibit BCATm) [Hutson 1998]; Tris [Yennawar 2001]; 2-oxoisocaproate [Cooper 2003]; benzothiazolyl-L-cysteine (inhibits the L-leucine-2-oxoglutarate tranamination reaction of both isoenzymes) [Cooper 2003]; beta-chloro-L-alanine (rapidly inactivated by the beta-lyase substrate) [Cooper 2003]; S-(1,1,2,2-tetrafluoroethyl)-L-cysteine (rapidly inactivated by the beta-lyase substrate) [Cooper 2003]; S-(1,2-dichlorovinyl)-L-cysteine (rapidly inactivated by the beta-lyase substrate) [Cooper 2003]; S-(2-chloro-1,1,2-trifluoroethyl)-L-cysteine (rapidly inactivated by the beta-lyase substrate) [Cooper 2003]; gabapentin (inhibition is isoform-specific) [Goto 2005]; 5-bromo-N'-(phenylsulfonyl)-1-benzofuran-2-carbohydrazide (IC50: 0.0025 mM) [Hu 2006]; 5-bromo-N'-(phenylsulfonyl)-1H-indole-2-carbohydrazide (IC50: 0.015 mM) [Hu 2006]; 5-chloro-N'-(phenylsulfonyl)-1-benzofuran-2-carbohydrazide (IC50: 0.0042 mM) [Hu 2006]; 5-chloro-N'-[(2-chlorophenyl)sulfonyl]-1-benzofuran-2-carbohydrazide (IC50: 0.0057 mM) [Hu 2006]; 5-chloro-N'-[(2-methylphenyl)sulfonyl]-1-benzofuran-2-carbohydrazide (IC50: 0.00116 mM) [Hu 2006]; 5-chloro-N'-[(3-methylphenyl)sulfonyl]-1-benzofuran-2-carbohydrazide (IC50: 0.0012 mM) [Hu 2006]; 5-chloro-N'-[[2-(trifluoromethyl)phenyl]sulfonyl]-1-benzofuran-2-carbohydrazide (IC50: 0.0008 mM, potent inhibitor) [Hu 2006]; 5-methoxy-N'-(phenylsulfonyl)-1-benzofuran-2-carbohydrazide (IC50: 0.0128 mM) [Hu 2006]; 5-methoxy-N'-(phenylsulfonyl)-1H-indole-2-carbohydrazide (IC50: 0.0568 mM) [Hu 2006]; N'-(phenylsulfonyl)-1-benzofuran-2-carbohydrazide (IC50: 0.0183 mM) [Hu 2006]; N'-(phenylsulfonyl)-1H-indole-2-carbohydrazide (IC50: 0.036 mM) [Hu 2006]; N'-(phenylsulfonyl)dibenzo[b,d]furan-2-carbohydrazide (IC50: 0.00235 mM) [Hu 2006]; N'-(phenylsulfonyl)quinoline-3-carbohydrazide (IC50: 0.0333 mM) [Hu 2006]; N'-(phenylsulfonyl)quinoline-6-carbohydrazide (IC50: 0.0133 mM) [Hu 2006]; N'-[(2-chlorophenyl)sulfonyl]dibenzo[b,d]furan-2-carbohydrazide (IC50: 0.0129 mM) [Hu 2006]; N'-[(2-methylphenyl)sulfonyl]dibenzo[b,d]furan-2-carbohydrazide (IC50: 0.0032 mM) [Hu 2006]; N'-[(3-chlorophenyl)sulfonyl]dibenzo[b,d]furan-2-carbohydrazide (IC50: above 0.035 mM) [Hu 2006]
Inhibitors (-) in Homo sapiens: N'-[(3-methylphenyl)sulfonyl]dibenzo[b,d]furan-2-carbohydrazide (IC50: 0.0028 mM) [Hu 2006]; N'-[(4-chlorophenyl)sulfonyl]dibenzo[b,d]furan-2-carbohydrazide (IC50: 0.0372 mM) [Hu 2006]; N'-[(4-methylphenyl)sulfonyl]dibenzo[b,d]furan-2-carbohydrazide (IC50: 0.051 mM) [Hu 2006]; gabapentin (inhibitor of the cytosolic enzyme) [Brosnan 2006]; benzothiazolyl-L-cysteine (BTC, is a substrate and inactivator of BCATm but not BCATc, but BTC inhibits transamination between leucine and 2-oxoglutarate for both enzymes; BTC, is a substrate and inactivator of BCATm but not BCATc, but BTC inhibits transamination between leucine and 2-oxoglutarate for both enzymes. Inactivation of BCATm can occur through the interaction of aminoacrylate generated from the beta-lyase reaction with the PLP cofactor, through alkylation of a key residue at the active site, or through thioacylation by the eliminated sulphur-containing fragment) [Conway 2020]; beta-chloro-L-alanine (the compound is able to fit into the active site of BCATm, leading to inhibition of BCATm) [Conway 2020]; trichloroethylene/dichloroacetylene (DCVC, selectively inhibits BCATc, resulting in suppressed transamination and subsequent neurotoxicity) [Conway 2020]; (1,2-benzoxazol-3-yl)acetic acid [Borthwick 2016]; (2,1,3-benzothiadiazol-5-yl)methanol [Borthwick 2016]; 2-(2-((4-(1H-pyrazol-3-yl)phenyl)carbamoyl)phenyl)acetic acid [Borthwick 2016]; 2-(2-(5-methyl-4-oxo-3,4-dihydrothieno[2,3-d]pyrimidine-6-carboxamido)phenyl)acetic Acid [Borthwick 2016]; 2-(4-(1H-pyrazol-3-yl)phenyl)-3,4-dihydroisoquinolin-1(2H)-one [Borthwick 2016]; 2-(methanesulfonyl)-N-phenylbenzamide [Borthwick 2016]; 2-ethoxy-5-methyl-7-oxo-4,7-dihydropyrazolo[1,5-a]-pyrimidine-3-carbonitrile [Borthwick 2016]; 2-hydroxy-N-(1,2,3,4-tetrahydronaphthalen-1-yl)acetamide [Borthwick 2016]; 3,5-dimethyl-4-oxo-3,4-dihydrothieno[2,3-d]pyrimidine-6-carboxylic acid [Borthwick 2016]; 3,5-dimethyl-4-oxo-N-phenyl-3,4-dihydrothieno[2,3-d]-pyrimidine-6-carboxamide [Borthwick 2016]; 3,5-dimethyl-6-(piperidine-1-carbonyl)thieno[2,3-d]-pyrimidin-4(3H)-one [Borthwick 2016]; 3-methyl-1,2,3,4-tetrahydroquinoline-8-sulfonamide [Borthwick 2016]; 3-methyl-2-[(quinazolin-4-yl)sulfanyl]butanoic acid [Borthwick 2016]; 3-phenylthiophene-2-carboxamide [Borthwick 2016]; 4-(1-oxo-3,4-dihydroisoquinolin-2(1H)-yl)benzamide [Borthwick 2016]; 5-benzyl-7-oxo-4,7-dihydropyrazolo[1,5-a]pyrimidine-3-carbonitrile [Borthwick 2016]; 5-ethyl-2-methyl-7-oxo-4,7-dihydropyrazolo[1,5-a]pyrimidine-3-carbonitrile [Borthwick 2016]
Inhibitors (-) in Homo sapiens: 5-methyl-4-oxo-3,4-dihydrothieno[2,3-d]pyrimidine-6-carboxylic acid [Borthwick 2016]; 5-methyl-4-oxo-N-(1,3,4-thiadiazol-2-yl)-3,4-dihydrothieno-[2,3-d]pyrimidine-6-carboxamide [Borthwick 2016]; 5-methyl-4-oxo-N-(2-sulfamoylphenyl)-3,4-dihydrothieno-[2,3-d]pyrimidine-6-carboxamide [Borthwick 2016]; 5-methyl-4-oxo-N-(m-tolyl)-3,4-dihydrothieno[2,3-d]-pyrimidine-6-carboxamide [Borthwick 2016]; 5-methyl-4-oxo-N-(o-tolyl)-3,4-dihydrothieno[2,3-d]-pyrimidine-6-carboxamide [Borthwick 2016]; 5-methyl-4-oxo-N-(p-tolyl)-3,4-dihydrothieno[2,3-d]-pyrimidine-6-carboxamide [Borthwick 2016]; 5-methyl-4-oxo-N-(pyridin-3-yl)-3,4-dihydrothieno[2,3-d]-pyrimidine-6-carboxamide [Borthwick 2016]; 5-methyl-4-oxo-N-(thiophen-2-yl)-3,4-dihydrothieno[2,3-d]-pyrimidine-6-carboxamide [Borthwick 2016]; 5-methyl-4-oxo-N-phenyl-3,4-dihydrothieno[2,3-d]-pyrimidine-6-carboxamide [Borthwick 2016]; 5-methyl-N-(2-(methylsulfonyl )phenyl)-4-oxo-3,4-dihydrothieno[2,3-d]pyrimidine-6-carboxamide [Borthwick 2016]; 6-phenoxypyridazin-3-amine [Borthwick 2016]; ethyl 2-(2-(5-methyl-4-oxo-3,4-dihydrothieno[2,3-d]-pyrimidine-6-carboxamido)phenyl)acetate [Borthwick 2016]; synthesis and evaluation of diverse inhibitors, pIC50 values, overview [Borthwick 2016]; N-(2-(1H-pyrazol-3-yl)pyrimidin-5-yl)benzamide [Borthwick 2016]; N-(2-(hydroxymethyl)phenyl)-5-methyl-4-oxo-3,4-dihydrothieno[2,3-d]pyrimidine-6-carboxamide [Borthwick 2016]; N-(2-hydroxy-2-phenylethyl)urea [Borthwick 2016]; N-(4-(1H-pyrazol-3-yl)phenyl)benzamide [Borthwick 2016]; N-(4-carbamoylphenyl)-3,4-dichlorobenzamide [Borthwick 2016]; N-(4-carbamoylphenyl)benzamide [Borthwick 2016]; N-(isoxazol-3-yl)-5-methyl-4-oxo-3,4-dihydrothieno[2,3-d]-pyrimidine-6-carboxamide [Borthwick 2016]; N-(pyrimidin-5-yl)benzamide [Borthwick 2016]; N-cyclopentyl-3,5-dimethyl-4-oxo-3,4-dihydrothieno[2,3-d]-pyrimidine-6-carboxamide [Borthwick 2016]; N-phenylbenzamide [Borthwick 2016]; [(3,6,7-trimethylquinolin-2-yl)sulfanyl]acetic acid [Borthwick 2016]; [1,1'-biphenyl]-2-carboxamide [Borthwick 2016]; [2-(phenylcarbamoyl)phenyl]acetic acid [Borthwick 2016]
Ki in Homo sapiens: 1.3 mM for gabapentin (cytosolic isoform, reduced) [Goto 2005]; 3.5 mM for gabapentin (cytosolic isoform, oxidized) [Goto 2005]; 65.4 mM for gabapentin (mitochondrial isoform, reduced) [Goto 2005]; 389.2 mM for gabapentin (mitochondrial isoform, oxidized) [Goto 2005]
IC50 in Homo sapiens: 0.0008 mM for 5-chloro-N'-[[2-(trifluoromethyl)phenyl]sulfonyl]-1-benzofuran-2-carbohydrazide (IC50: 0.0008 mM, potent inhibitor) [Hu 2006]; 0.00116 mM for 5-chloro-N'-[(2-methylphenyl)sulfonyl]-1-benzofuran-2-carbohydrazide (IC50: 0.00116 mM) [Hu 2006]; 0.0012 mM for 5-chloro-N'-[(3-methylphenyl)sulfonyl]-1-benzofuran-2-carbohydrazide (IC50: 0.0012 mM) [Hu 2006]; 0.00235 mM for N'-(phenylsulfonyl)dibenzo[b,d]furan-2-carbohydrazide (IC50: 0.00235 mM) [Hu 2006]; 0.0025 mM for 5-bromo-N'-(phenylsulfonyl)-1-benzofuran-2-carbohydrazide (IC50: 0.0025 mM) [Hu 2006]; 0.0028 mM for N'-[(3-methylphenyl)sulfonyl]dibenzo[b,d]furan-2-carbohydrazide (IC50: 0.0028 mM) [Hu 2006]; 0.0032 mM for N'-[(2-methylphenyl)sulfonyl]dibenzo[b,d]furan-2-carbohydrazide (IC50: 0.0032 mM) [Hu 2006]; 0.0042 mM for 5-chloro-N'-(phenylsulfonyl)-1-benzofuran-2-carbohydrazide (IC50: 0.0042 mM) [Hu 2006]; 0.0057 mM for 5-chloro-N'-[(2-chlorophenyl)sulfonyl]-1-benzofuran-2-carbohydrazide (IC50: 0.0057 mM) [Hu 2006]; 0.0128 mM for 5-methoxy-N'-(phenylsulfonyl)-1-benzofuran-2-carbohydrazide (IC50: 0.0128 mM) [Hu 2006]; 0.0129 mM for N'-[(2-chlorophenyl)sulfonyl]dibenzo[b,d]furan-2-carbohydrazide (IC50: 0.0129 mM) [Hu 2006]; 0.0133 mM for N'-(phenylsulfonyl)quinoline-6-carbohydrazide (IC50: 0.0133 mM) [Hu 2006]; 0.015 mM for 5-bromo-N'-(phenylsulfonyl)-1H-indole-2-carbohydrazide (IC50: 0.015 mM) [Hu 2006]; 0.0183 mM for N'-(phenylsulfonyl)-1-benzofuran-2-carbohydrazide (IC50: 0.0183 mM) [Hu 2006]; 0.0333 mM for N'-(phenylsulfonyl)quinoline-3-carbohydrazide (IC50: 0.0333 mM) [Hu 2006]; 0.035 mM for N'-[(3-chlorophenyl)sulfonyl]dibenzo[b,d]furan-2-carbohydrazide (IC50: above 0.035 mM) [Hu 2006]; 0.036 mM for N'-(phenylsulfonyl)-1H-indole-2-carbohydrazide (IC50: 0.036 mM) [Hu 2006]; 0.0372 mM for N'-[(4-chlorophenyl)sulfonyl]dibenzo[b,d]furan-2-carbohydrazide (IC50: 0.0372 mM) [Hu 2006]; 0.051 mM for N'-[(4-methylphenyl)sulfonyl]dibenzo[b,d]furan-2-carbohydrazide (IC50: 0.051 mM) [Hu 2006]; 0.0568 mM for 5-methoxy-N'-(phenylsulfonyl)-1H-indole-2-carbohydrazide (IC50: 0.0568 mM) [Hu 2006]
KM in Homo sapiens: 1 mM for 2-oxoglutarate (pH 8.0, 37°C, isoenzyme III, leucine as amino group donor) [Kido 1988]; 1.1 mM for 2-oxoglutarate (pH 8.0, 37°C, isoenzyme III, isoleucine as amino group donor) [Kido 1988]; 1.7 mM for 2-oxoglutarate (pH 8.0, 37°C, isoenzyme III, valine as amino group donor) [Kido 1988]; 3 mM for L-isoleucine (pH 8.0, 37°C, isoenzyme III, 2-oxoglutarate as amino group acceptor) [Kido 1988]; 4.8 mM for 2-oxoglutarate (pH 8.0, 37°C, isoenzyme I, isoleucine as amino group donor) [Kido 1988]; 5 mM for 2-oxoglutarate (pH 8.0, 37°C, isoenzyme I, valine as amino group donor) [Kido 1988]; 6.8 mM for L-leucine (pH 8.0, 37°C, isoenzyme III, 2-oxoglutarate as amino group acceptor) [Kido 1988]; 7.6 mM for 2-oxoglutarate (pH 8.0, 37°C, isoenzyme I, leucine as amino group donor) [Kido 1988]; 8.3 mM for L-valine (pH 8.0, 37°C, isoenzyme III, 2-oxoglutarate as amino group acceptor) [Kido 1988]; 10.3 mM for L-isoleucine (pH 8.0, 37°C, isoenzyme I, 2-oxoglutarate as amino group acceptor) [Kido 1988]; 25 mM for L-leucine (pH 8.0, 37°C, isoenzyme I, 2-oxoglutarate as amino group acceptor) [Kido 1988]; 30.8 mM for L-valine (pH 8.0, 37°C, isoenzyme I, 2-oxoglutarate as amino group acceptor) [Kido 1988]; 0.06 mM for (R)-3-methyl-2-oxopentanoate (pH 8.0, 25°C, substrate L-glutamate) [Schadewaldt 2000]; 0.09 mM for (S)-3-methyl-2-oxopentanoate (pH 8.3, 37°C, leucine as amino group donor) [Schadewaldt 2000]; 0.17 mM for (S)-3-methyl-2-oxopentanoate (pH 8.0, 25°C, substrate L-glutamate) [Schadewaldt 2000]; 0.21 mM for 2-Oxoisohexanoate (pH 8.3, 37°C, leucine as amino group donor) [Schadewaldt 2000]; 0.37 mM for 2-oxoisopentanoate (pH 8.3, 37°C, leucine as amino group donor) [Schadewaldt 2000]; 0.41 mM for 2-Oxohexanoate (pH 8.3, 37°C, leucine as amino group donor) [Schadewaldt 2000]; 0.53 mM for 4-methyl-2-oxopentanoate (pH 8.0, 25°C, substrate L-isoleucine) [Schadewaldt 2000]; 0.56 mM for isoleucine (pH 8.4, 25°C, 2-oxoglutarate as amino group acceptor) [Schadewaldt 2000]; 0.61 mM for 3-methyl-2-oxobutanoate (pH 8.0, 25°C, substrate L-isoleucine) [Schadewaldt 2000]; 0.62 mM for L-leucine (pH 8.4, 25°C, 2-oxoglutarate as amino group acceptor) [Schadewaldt 2000]; 0.64 mM for 2-oxovalerate (pH 8.3, 37°C, L-leucine as amino group donor) [Schadewaldt 2000]; 1.52 mM for 2-oxoglutarate (pH 8.3, 37°C, leucine as amino group donor) [Schadewaldt 2000]; 1.54 mM for 2-oxooctanoate (pH 8.3, 37°C, leucine as amino group donor) [Schadewaldt 2000]; 1.54 mM for L-alloisoleucine (pH 8.4, 25°C, 2-oxoglutarate as amino group acceptor) [Schadewaldt 2000]
KM in Homo sapiens: 2.4 mM for 2-oxoglutarate (pH 8.4, 25°C, substrate L-alloisoleucine) [Schadewaldt 2000]; 2.96 mM for L-valine (pH 8.4, 25°C, 2-oxoglutarate as amino group acceptor) [Schadewaldt 2000]; 3.62 mM for 2-oxobutyrate (pH 8.3, 37°C, leucine as amino group donor) [Schadewaldt 2000]; 4 mM for 2-oxoglutarate (pH 8.4, 25°C, valine as amino group donor) [Schadewaldt 2000]; 4.5 mM for L-glutamate (pH 8.0, 25°C, (R)-3-methyl-2-oxopentanoate as amino group acceptor) [Schadewaldt 2000]; 5.5 mM for 2-oxoglutarate (pH 8.4, 25°C, isoleucine as amino group donor) [Schadewaldt 2000]; 10.4 mM for L-glutamate (pH 8.0, 25°C, 3-methyl-2-oxobutanoate as amino group acceptor) [Schadewaldt 2000]; 18.1 mM for L-glutamate (pH 8.3, 37°C, 4-methyl-2-oxopentanoate as amino group acceptor) [Schadewaldt 2000]; 21.3 mM for L-glutamate (pH 8.0, 25°C, (S)-3-methyl-2-oxopentanoate as amino group acceptor) [Schadewaldt 2000]; 28.3 mM for L-glutamate (pH 8.0, 25°C, 4-methyl-2-oxopentanoate as amino group acceptor) [Schadewaldt 2000]; 30.72 mM for pyruvate (pH 8.3, 37°C, leucine as amino group donor) [Schadewaldt 2000]; 35.8 mM for 2-aminobutyrate (pH 8.3, 37°C, 4-methyl-2-oxopentanoate as amino group acceptor) [Schadewaldt 2000]; 0.6 mM for beta-chloro-L-alanine (pH 7.4, 23°C, recombinant BCATm) [Cooper 2003]; 8.4 mM for S-(1,1,2,2-tetrafluoroethyl)-L-cysteine (pH 7.4, 23°C, recombinant BCATm) [Cooper 2003]; 0.11 mM for glyoxylate (wild-type, pH 7.4, 25°C) [Roncador 2013]; 0.26 mM for glyoxylate (TAT-peptide fusion protein, pH 7.4, 25°C) [Roncador 2013]; 35 mM for L-alanine (wild-type, pH 7.4, 25°C) [Roncador 2013]; 74 mM for L-alanine (TAT-peptide fusion protein, pH 7.4, 25°C) [Roncador 2013]
kcat in Homo sapiens: 50.1 s-1 for L-glutamate (mutant enzyme C315A/C318A) [Yennawar 2006]; 52 s-1 for L-glutamate (mutant enzyme C315A) [Yennawar 2006]; 60.8 s-1 for L-leucine (mutant enzyme C315A/C318A) [Yennawar 2006]; 65 s-1 for L-leucine (mutant enzyme C315A) [Yennawar 2006]; 70.5 s-1 for L-isoleucine (mutant enzyme C315A/C318A) [Yennawar 2006]; 72 s-1 for L-isoleucine (mutant enzyme C315A) [Yennawar 2006]; 188 s-1 for L-valine (mutant enzyme C315A) [Yennawar 2006]; 197 s-1 for L-valine (mutant enzyme C315A/C318A) [Yennawar 2006]; 230 s-1 for L-valine (mutant enzyme C318A) [Yennawar 2006]; 250 s-1 for 2-oxoglutarate (mutant enzyme C315A) [Yennawar 2006]; 265 s-1 for L-glutamate (mutant enzyme C318A) [Yennawar 2006]; 270 s-1 for 2-oxoglutarate (mutant enzyme C315A/C318A) [Yennawar 2006]; 277 s-1 for L-valine (wild type enzyme) [Yennawar 2006]; 290 s-1 for L-glutamate (wild type enzyme) [Yennawar 2006]; 310 s-1 for L-leucine (mutant enzyme C318A) [Yennawar 2006]; 319 s-1 for L-isoleucine (mutant enzyme C318A) [Yennawar 2006]; 337 s-1 for L-leucine (wild type enzyme) [Yennawar 2006]; 340 s-1 for 2-oxoglutarate (wild type enzyme) [Yennawar 2006]; 360 s-1 for 2-oxoglutarate (mutant enzyme C318A) [Yennawar 2006]; 371 s-1 for L-isoleucine (wild type enzyme) [Yennawar 2006]; 141 s-1 for L-glutamate (mutant enzyme C335S, in 25 mM potassium phosphate buffer at pH 7.8, at 37°C) [Conway 2008]; 170 s-1 for L-valine (mutant enzyme C335S, in 25 mM potassium phosphate buffer at pH 7.8, at 37°C) [Conway 2008]; 208 s-1 for L-glutamate (mutant enzyme C335S/C338S, in 25 mM potassium phosphate buffer at pH 7.8, at 37°C) [Conway 2008]; 213 s-1 for L-leucine (mutant enzyme C335S/C338S, in 25 mM potassium phosphate buffer at pH 7.8, at 37°C) [Conway 2008]; 253 s-1 for L-leucine (mutant enzyme C335S, in 25 mM potassium phosphate buffer at pH 7.8, at 37°C) [Conway 2008]; 286 s-1 for L-leucine (mutant enzyme C221S, in 25 mM potassium phosphate buffer at pH 7.8, at 37°C) [Conway 2008]; 292 s-1 for L-valine (mutant enzyme C335S/C338S, in 25 mM potassium phosphate buffer at pH 7.8, at 37°C) [Conway 2008]; 341 s-1 for L-isoleucine (mutant enzyme C335S, in 25 mM potassium phosphate buffer at pH 7.8, at 37°C) [Conway 2008]; 403 s-1 for L-glutamate (mutant enzyme C221S, in 25 mM potassium phosphate buffer at pH 7.8, at 37°C) [Conway 2008]; 419 s-1 for L-isoleucine (mutant enzyme C335S/C338S, in 25 mM potassium phosphate buffer at pH 7.8, at 37°C) [Conway 2008]; 430 s-1 for L-leucine (mutant enzyme C338S, in 25 mM potassium phosphate buffer at pH 7.8, at 37°C) [Conway 2008]

References:
[Kido 1988] Kido, R. Pancreatic branched-chain-amino-acid aminotransferase (1988), Methods Enzymol., 166, 275-281.
[Schadewaldt 1995] Schadewaldt, P.; Wendel, U.; Hammen, H.W. Human branched-chain L-amino acid aminotransferase: activity and subcellular localization in cultured skin fibroblasts (1995), Amino Acids, 9, 147-160.
[Hutson 1998] Hutson, S.M.; Berkich, D.; Drown, P.; Xu, B.; Aschner, M.; LaNoue, K.F. Role of branched-chain aminotransferase isoenzymes and gabapentin in neurotransmitter metabolism (1998), J. Neurochem., 71, 863-874.
[Conway 2000] Conway, M.E.; Hutson, S.M. Mammalian branched-chain aminotransferases (2000), Methods Enzymol., 324, 355-365.
[Schadewaldt 2000] Schadewaldt, P. Determination of branched-chain L-amino-acid aminotransferase activity (2000), Methods Enzymol., 324, 23-32.
[Lin 2001] Lin, H.M.; Kaneshige, M.; Zhao, L.; Zhang, X.; Hanover, J.A.; Cheng, S.Y. An isoform of branched-chain aminotransferase is a novel co-repressor for thyroid hormone nuclear receptors (2001), J. Biol. Chem., 276, 48196-48205.
[Yennawar 2001] Yennawar, N.; Dunbar, J.; Conway, M.; Hutson, S.; Farber, G. The structure of human mitochondrial branched-chain aminotransferase (2001), Acta Crystallogr. Sect. D, 57, 506-515.
[Cooper 2002] Cooper, A.J.; Conway, M.; Hutson, S.M. A continuous 96-well plate spectrophotometric assay for branched-chain amino acid aminotransferases (2002), Anal. Biochem., 308, 100-105.
[Conway 2003] Conway, M.E.; Yennawar, N.; Wallin, R.; Poole, L.B.; Hutson, S.M. Human mitochondrial branched chain aminotransferase: structural basis for substrate specificity and role of redox active cysteines (2003), Biochim. Biophys. Acta, 1647, 61-65.
[Cooper 2003] Cooper, A.J.; Bruschi, S.A.; Conway, M.; Hutson, S.M. Human mitochondrial and cytosolic branched-chain aminotransferases are cysteine S-conjugate beta-lyases, but turnover leads to inactivation (2003), Biochem. Pharmacol., 65, 181-192.
[Goto 2005] Goto, M.; Miyahara, I.; Hirotsu, K.; Conway, M.; Yennawar, N.; Islam, M.M.; Hutson, S.M. Structural determinants for branched-chain aminotransferase isozyme-specific inhibition by the anticonvulsant drug gabapentin (2005), J. Biol. Chem., 280, 37246-37256.
[Hu 2006] Hu, L.Y.; Boxer, P.A.; Kesten, S.R.; Lei, H.J.; Wustrow, D.J.; Moreland, D.W.; Zhang, L.; Ahn, K.; Ryder, T.R.; Liu, X.; Rubin, J.R.; Fahnoe, K.; Carroll, R.T.; Dutta, S.; Fahnoe, D.C.; Probert, A.W.; Roof, R.L.; Rafferty, M.F.; Kostlan, C.R.; Scholten, J.D.; Hood, M.; Ren, X.D.; Schielke, G.P.; Su, T.Z.; Taylor, C.P.; Mi, M.i.s. The design and synthesis of human branched-chain amino acid aminotransferase inhibitors for treatment of neurodegenerative diseases (2006), Bioorg. Med. Chem. Lett., 16, 2337-2340.
[Yennawar 2006] Yennawar, N.H.; Islam, M.M.; Conway, M.; Wallin, R.; Hutson, S.M. Human mitochondrial branched chain aminotransferase isozyme: structural role of the CXXC center in catalysis (2006), J. Biol. Chem., 281, 39660-39671.
[Brosnan 2006] Brosnan, J.T.; Brosnan, M.E. Branched-chain amino acids: enzyme and substrate regulation (2006), J. Nutr., 136, 207S-211S.
[Conway 2008] Conway, M.E.; Coles, S.J.; Islam, M.M.; Hutson, S.M. Regulatory control of human cytosolic branched-chain aminotransferase by oxidation and S-glutathionylation and its interactions with redox sensitive neuronal proteins (2008), Biochemistry, 47, 5465-5479.
[Hutson 2009] Hutson, S.M.; Poole, L.B.; Coles, S.; Conway, M.E. Redox regulation and trapping sulfenic acid in the peroxide-sensitive human mitochondrial branched chain aminotransferase (2009), Methods Mol. Biol., 476, 135-148.
[Caballero 2009] Caballero, J.; Vergara-Jaque, A.; Fernandez, M.; Coll, D. Docking and quantitative structure-activity relationship studies for sulfonyl hydrazides as inhibitors of cytosolic human branched-chain amino acid aminotransferase (2009), Mol. Divers., 13, 493-500.
[Coles 2012] Coles, S.J.; Hancock, J.T.; Conway, M.E. Differential redox potential between the human cytosolic and mitochondrial branched-chain aminotransferase (2012), Acta Biochim. Biophys. Sin. (Shanghai), 44, 172-176.
[Hull 2012] Hull, J.; Hindy, M.E.; Kehoe, P.G.; Chalmers, K.; Love, S.; Conway, M.E. Distribution of the branched chain aminotransferase proteins in the human brain and their role in glutamate regulation (2012), J. Neurochem., 123, 997-1009.
[Pereboom 2014] Pereboom, T.; Bondt, A.; Pallaki, P.; Klasson, T.; Goos, Y.; Essers, P.; Groot Koerkamp, M.; Gazda, H.; Holstege, F.; Costa, L.; MacInnes, A. Translation of branched-chain aminotransferase-1 transcripts is impaired in cells haploinsufficient for ribosomal protein genes (2014), Exp. Hematol., 42, 394-403.
[Roncador 2013] Roncador, A.; Oppici, E.; Montioli, R.; Maset, F.; Cellini, B. TAT-Mediated delivery of human alanine:glyoxylate aminotransferase in a cellular model of primary hyperoxaluria type I (2013), Int. J. Pept. Res. Ther., 19, 175-184.
[Wang 2015] Wang, X.L.; Li, C.J.; Xing, Y.; Yang, Y.H.; Jia, J.P. Hypervalinemia and hyperleucine-isoleucinemia caused by mutations in the branched-chain-amino-acid aminotransferase gene (2015), J. Inherit. Metab. Dis., 38, 855-861.
[Herbert 2020] Herbert, D.; Gibbs, S.; Riddick, A.; Conway, M.; Dong, M. Crystal structure of an oxidized mutant of human mitochondrial branched-chain aminotransferase (2020), Acta Crystallogr. Sect. F, 76, 14-19 .
[Conway 2020] Conway, M.E. Emerging moonlighting functions of the branched-chain aminotransferase proteins (2020), Antioxid. Redox Signal., 34, 1048-1067.
[Zhang 2017] Zhang, L.; Han, J. Branched-chain amino acid transaminase 1 (BCAT1) promotes the growth of breast cancer cells through improving mTOR-mediated mitochondrial biogenesis and function (2017), Biochem. Biophys. Res. Commun., 486, 224-231 .
[Anderson 2017] Anderson, L.C.; Hakansson, M.; Walse, B.; Nilsson, C.L. Intact protein analysis at 21 tesla and X-ray crystallography define structural differences in single amino acid variants of human mitochondrial branched-chain amino acid aminotransferase 2 (BCAT2) (2017), J. Am. Soc. Mass Spectrom., 28, 1796-1804 .
[Borthwick 2016] Borthwick, J.A.; Ancellin, N.; Bertrand, S.M.; Bingham, R.P.; Carter, P.S.; Chung, C.W.; Churcher, I.; Dodic, N.; Fournier, C.; Francis, P.L.; Hobbs, A.; Jamieson, C.; Pickett, S.D.; Smith, S.E.; Somers, D.O.; Spitzfaden, C.; Suckling, C.J.; Young, R.J. Structurally diverse mitochondrial branched chain aminotransferase (BCATm) leads with varying binding modes identified by fragment screening (2016), J. Med. Chem., 59, 2452-2467 .